MNXR143442: Acyl CoAzymosterol acyltransferase (yeast specific)

Reaction: 2 hexacosanoyl-CoA + 3 tetradecanoyl-CoA + 6 octadecanoyl-CoA + 4 hexadecanoyl-CoA + 54 (9Z)-octadecenoyl-CoA + 131 (9Z)-hexadecenoyl-CoA + 2 zymosterol = 2 Zymosterol ester (yeast specific) + 200 CoA
Not balanced or not checked.
Compounds:
- hexacosanoyl-CoA (MNXM1103880; chebi:64868), C47H82N7O17P3S, charge -4, SMILES CCCCCCCCCCCCCCCCCCCCCCCCCC(=O)SCCNC(=O)CCNC(=O)[C@H](O)C(C)(C)COP(=O)([O-])OP(=O)([O-])OC[C@H]1O[C@@H](N2C=NC3=C2N=CN=C3N)[C@H](O)[C@@H]1OP(=O)([O-])[O-]
- tetradecanoyl-CoA (MNXM1104283; chebi:57385), C35H58N7O17P3S, charge -4, SMILES CCCCCCCCCCCCCC(=O)SCCNC(=O)CCNC(=O)[C@H](O)C(C)(C)COP(=O)([O-])OP(=O)([O-])OC[C@H]1O[C@@H](N2C=NC3=C2N=CN=C3N)[C@H](O)[C@@H]1OP(=O)([O-])[O-]
- octadecanoyl-CoA (MNXM1104352; chebi:57394), C39H66N7O17P3S, charge -4, SMILES CCCCCCCCCCCCCCCCCC(=O)SCCNC(=O)CCNC(=O)[C@H](O)C(C)(C)COP(=O)([O-])OP(=O)([O-])OC[C@H]1O[C@@H](N2C=NC3=C2N=CN=C3N)[C@H](O)[C@@H]1OP(=O)([O-])[O-]
- hexadecanoyl-CoA (MNXM1106160; chebi:57379), C37H62N7O17P3S, charge -4, SMILES CCCCCCCCCCCCCCCC(=O)SCCNC(=O)CCNC(=O)[C@H](O)C(C)(C)COP(=O)([O-])OP(=O)([O-])OC[C@H]1O[C@@H](N2C=NC3=C2N=CN=C3N)[C@H](O)[C@@H]1OP(=O)([O-])[O-]
- (9Z)-octadecenoyl-CoA (MNXM1364155; chebi:57387), C39H64N7O17P3S, charge -4, SMILES CCCCCCCC/C=C\CCCCCCCC(=O)SCCNC(=O)CCNC(=O)[C@H](O)C(C)(C)COP(=O)([O-])OP(=O)([O-])OC[C@H]1O[C@@H](N2C=NC3=C2N=CN=C3N)[C@H](O)[C@@H]1OP(=O)([O-])[O-]
- (9Z)-hexadecenoyl-CoA (MNXM1364251; chebi:61540), C37H60N7O17P3S, charge -4, SMILES CCCCCC/C=C\CCCCCCCC(=O)SCCNC(=O)CCNC(=O)[C@H](O)C(C)(C)COP(=O)([O-])OP(=O)([O-])OC[C@H]1O[C@@H](N2C=NC3=C2N=CN=C3N)[C@H](O)[C@@H]1OP(=O)([O-])[O-]
- zymosterol (MNXM738369; chebi:18252), C27H44O, charge 0, SMILES CC(C)=CCC[C@@H](C)[C@H]1CC[C@H]2C3=C(CC[C@]12C)[C@@]1(C)CC[C@H](O)C[C@@H]1CC3
- Zymosterol ester (yeast specific) (MNXM147334; biggM:zymstest_SC)
- CoA (MNXM727276; chebi:57287), C21H32N7O16P3S, charge -4, SMILES CC(C)(COP(=O)([O-])OP(=O)([O-])OC[C@H]1O[C@@H](N2C=NC3=C2N=CN=C3N)[C@H](O)[C@@H]1OP(=O)([O-])[O-])[C@@H](O)C(=O)NCCC(=O)NCCS

The same reaction in each source database:
- BiGG ZYMSTAT_SC (Acyl CoAzymosterol acyltransferase (yeast specific)): Coenzyme A + 0.01 Zymosterol ester  yeast specific C1694H2993O101 = 0.655 Hexadecenoyl-CoA (n-C16:1CoA) + 0.27 Octadecenoyl-CoA (n-C18:1CoA) + 0.02 Palmitoyl-CoA (n-C16:0CoA) + 0.03 Stearoyl-CoA (n-C18:0CoA) + 0.015 Tetradecanoyl-CoA (n-C14:0CoA) + 0.01 Hexacosanoyl CoA  n C260CoA  C47H82N7O17P3S + 0.01 Zymosterol C27H44O
